SLC22A3 inhibitor
KEGG drug group DG02881

Class:
* Transporter inhibitor

Members:
* D00318  Famotidine (JP19/USP/INN)  <JP/US>
* Prazosin
* D08411  Prazosin (INN)
* D00609  Prazosin hydrochloride (JP19/USP)  <JP/US>
